MNXR117570: TRMT5

Reaction: S-adenosyl-L-homocysteine (MNXM1102167) + H(+) (MNXM1) + an N1-methylguanine37 in tRNA (MNXM22226) = a guanine37 in tRNA (MNXM11736) + S-adenosyl-L-methionine (MNXM1363767)
Mass and charge balanced.
Compounds:
- S-adenosyl-L-homocysteine (MNXM1102167; chebi:57856), C14H20N6O5S, charge 0, SMILES NC1=NC=NC2=C1N=CN2[C@@H]1O[C@H](CSCC[C@H]([NH3+])C(=O)[O-])[C@@H](O)[C@H]1O
- H(+) (MNXM1; mnx:PROTON), H, charge 1, SMILES [H+]
- an N1-methylguanine37 in tRNA (MNXM22226; metacycM:tRNA-Containing-N1-Methylguanine-37), C11H13N5O11P2*2, charge -2, SMILES [*]OP(=O)([O-])OC[C@H]1O[C@@H](N2C=NC3=C2N=C(N)N(C)C3=O)[C@H](O)[C@@H]1OP(=O)([O-])O[*]
- a guanine37 in tRNA (MNXM11736; metacycM:Guanine37-in-tRNA), C10H11N5O11P2*2, charge -2, SMILES [*]OP(=O)([O-])OC[C@H]1O[C@@H](N2C=NC3=C2N=C(N)NC3=O)[C@H](O)[C@@H]1OP(=O)([O-])O[*]
- S-adenosyl-L-methionine (MNXM1363767; chebi:59789), C15H23N6O5S, charge 1, SMILES C[S+](CC[C@H]([NH3+])C(=O)[O-])C[C@H]1O[C@@H](N2C=NC3=C2N=CN=C3N)[C@H](O)[C@@H]1O
EC numbers: 2.1.1.228 (tRNA (guanine(37)-N(1))-methyltransferase)

The same reaction in each source database:
- MetaCyc RXN-12458: S-adenosyl-L-methionine + a guanine37 in tRNA => an N1-methylguanine37 in tRNA + S-adenosyl-L-homocysteine + H+
- ModelSEED rxn22921 (TRMT5; MJ0883 (gene name); RXN-12458.c; S-adenosyl-L-methionine:tRNA (guanine37-N1)-methyltransferase; Trm5p; TrmD; tRNA (guanine37-N1)-methyltransferase; tRNA (m1G37) methyltransferase; tRNA-(N1G37) methyltransferase; transfer RNA (m1G37) methyltransferase): S-Adenosyl-L-methionine + Guanine37-in-tRNA = S-Adenosyl-homocysteine + H+ + tRNA-Containing-N1-Methylguanine-37
